Live oral polimyelitis vaccine (JAN)
KEGG drug D05544
Also called: Poliovirus vaccine live oral; Orimune (TN)

Efficacy:
* Active immunization (polio)

Interactions:
* Drug interaction

Classification:
* Anatomical Therapeutic Chemical (ATC) classification > J ANTIINFECTIVES FOR SYSTEMIC USE > J07 VACCINES > J07B VIRAL VACCINES > J07BF Poliomyelitis vaccines > J07BF01 Poliomyelitis oral, monovalent, live attenuated

Comment:
* ATC code: J07BF01

Cross-references:
* PubChem: 17398306
